Regulator: HIR1
Species: Saccharomyces cerevisiae S288C
Database: Saccharomyces Genome Database
Regulator gene: YBL008W, Hir1p

Targets (9):
- YRO2 (YBR054W), Yro2p: microarray RNA expression level
- DOS2 (YDR068W), Dos2p: microarray RNA expression level
- SMB1 (YER029C), mRNA splicing protein SMB1: microarray RNA expression level
- CLB1 (YGR108W), B-type cyclin CLB1: microarray RNA expression level
- TPO2 (YGR138C), spermine transporter: microarray RNA expression level
- YLR162W, uncharacterized protein: microarray RNA expression level
- RRT15 (YLR162W-A), Rrt15p: microarray RNA expression level
- NCE103 (YNL036W), carbonate dehydratase NCE103: microarray RNA expression level
- YGP1 (YNL160W), Ygp1p: microarray RNA expression level
